Participants:
- UDP-beta-L-arabinofuranose [UDP-β-L-arabinofuranose(2−)] (inside): CHEBI:61463; formula C14H20N2O16P2, charge -2; SMILES O=c1ccn([C@@H]2O[C@H](COP(=O)([O-])OP(=O)([O-])O[C@H]3O[C@@H](CO)[C@H](O)[C@H]3O)[C@@H](O)[C@H]2O)c(=O)[nH]1
- UMP [uridine 5'-monophosphate(2−)] (outside): CHEBI:57865; formula C9H11N2O9P, charge -2; SMILES O=c1ccn([C@@H]2O[C@H](COP(=O)([O-])[O-])[C@@H](O)[C@H]2O)c(=O)[nH]1
- UDP-beta-L-arabinofuranose [UDP-β-L-arabinofuranose(2−)] (outside): CHEBI:61463; formula C14H20N2O16P2, charge -2; SMILES O=c1ccn([C@@H]2O[C@H](COP(=O)([O-])OP(=O)([O-])O[C@H]3O[C@@H](CO)[C@H](O)[C@H]3O)[C@@H](O)[C@H]2O)c(=O)[nH]1
- UMP [uridine 5'-monophosphate(2−)] (inside): CHEBI:57865; formula C9H11N2O9P, charge -2; SMILES O=c1ccn([C@@H]2O[C@H](COP(=O)([O-])[O-])[C@@H](O)[C@H]2O)c(=O)[nH]1
Reaction SMILES (left to right): O=C1C=CN([C@@H]2O[C@H](COP(=O)([O-])OP(=O)([O-])O[C@H]3O[C@@H](CO)[C@H](O)[C@H]3O)[C@@H](O)[C@H]2O)C(=O)N1.O=C1C=CN([C@@H]2O[C@H](COP(=O)([O-])[O-])[C@@H](O)[C@H]2O)C(=O)N1>>O=C1C=CN([C@@H]2O[C@H](COP(=O)([O-])OP(=O)([O-])O[C@H]3O[C@@H](CO)[C@H](O)[C@H]3O)[C@@H](O)[C@H]2O)C(=O)N1.O=C1C=CN([C@@H]2O[C@H](COP(=O)([O-])[O-])[C@@H](O)[C@H]2O)C(=O)N1
Status: approved, transport across a membrane, chemically balanced.

Enzymes curated in Swiss-Prot (2 proteins, 2 organisms):
- Homo sapiens (Human): SLC35D1, Nucleotide sugar transporter SLC35D1 (Q9NTN3; experimental; PMID:31423530)
- Mus musculus (Mouse): Slc35d1, Nucleotide sugar transporter SLC35D1 (A2AKQ0; by similarity)

Literature: PMID:31423530

These participants make up RHEA:74679: UDP-beta-L-arabinofuranose(in) + UMP(out) = UDP-beta-L-arabinofuranose(out) + UMP(in)
